Relations of Homo sapiens HORMAD1 in Comparative Toxicogenomics Database, through Pathway Commons

HORMAD1 is affected by 5-aza-2'-deoxycytidine [PMID 23300844]; cisplatin [PMID 23300844]; sodium arsenite [PMID 29319823]; valproic acid [PMID 23527032, 29154799].